Caption: Sex‐determining pathway in Bombyx mori. (A) In WZ embryos, Fem piRNA, which is encoded by the W‐linked Fem gene, downregulates the expression of the Z‐linked Masc gene by cleavage of Masc mRNA. In the absence of the Masc protein, the default splice variant of the Bmdsx gene, BmdsxF , then promotes female development. Fem piRNA is processed and amplified by the ping‐pong cycle, which is shown in simplified form in the upper left part of the panel (see text for details). (B) In ZZ embryos, Masc expression in the absence of the W chromosome leads to higher levels of the Masc protein, which induces the male splicing mode of the BmImp gene, BmImpM , resulting in the production of the BmIMPM protein, which (i) maintains expression through an autoregulatory loop and (ii) forms a complex with the BmPSI protein. This complex alters the splicing of Bmdsx into the male‐specific form BmdsxM , which promotes male development
Paper: Molecular mechanisms of sex determination in Lepidoptera: current status and perspectives. František Marec, et al. Insect Sci. 2025 Jul 02;33(2). PMC13087858, F1
Pathway figure: Sex‐determining pathway in Bombyx mori
